Hydrouracil (cpd00337) in ModelSEED biochemistry

formula C4H6N2O2, charge 0, mass 114.0; SMILES O=C1CCNC(=O)N1; InChIKey OIVLITBTBDPEFK-UHFFFAOYSA-N

Synonyms: 2,4(1H,3H)-Pyrimidinedione, dihydro-; 2,4-Dioxotetrahydropyrimidine; 5,6-Dihydro-2,4-dihydroxypyrimidine; 5,6-Dihydrouracil; 5,6-dihydrouracil; DI-H-uracil; DIHYDROPYRIMIDINE-2,4(1H,3H)-DIONE; Dihydro-2,4(1H,3H)-pyrimidinedione

KEGG C00429; MetaCyc DI-H-URACIL; ChEBI 15901; BiGG 56dura

Formed in:
- PPi + 2,4-Dioxotetrahydropyrimidine D-ribonucleotide <=> PRPP + Hydrouracil (rxn14288, EC 2.4.2.20)
- Hydrouracil [inside] <=> Hydrouracil [outside] (rxn39244)
Consumed in:
- O2 + Hydrouracil => H2O2 + Uracil (rxn00718, EC 1.3.3.7)
- NAD + Hydrouracil <=> NADH + H+ + Uracil (rxn00719, EC 1.3.1.1)
- NADP + Hydrouracil <=> NADPH + H+ + Uracil (rxn00720, EC 1.3.1.2)
- H2O + Hydrouracil <=> H+ + 3-Ureidopropanoate (rxn01626, EC 3.5.2.2)